Gm10708 (MGI:MGI:3642746)
GO-CAM causal activity model. Organism: Mus musculus.

Annotated activities:
- Gm10708 acts causally upstream of or within response to bacterium [expression pattern: PMID 23012479]
- Gm10708 has no recorded molecular function [no data found: GO_REF:0000015]
Other statements:
- Gm10708 has no recorded location [no data found: GO_REF:0000015]